Golga2 (MGI:MGI:2139395)
GO-CAM causal activity model. Organism: Mus musculus.

Annotated activities:
- Golga2 acts causally upstream of or within Golgi localization [mutant phenotype: PMID 24367100]
- Golga2 acts causally upstream of or within positive regulation of axonogenesis [mutant phenotype: PMID 21111240]
- Golga2 acts causally upstream of or within Golgi localization (occurs in hippocampus; occurs in CNS neuron (sensu Vertebrata)) [mutant phenotype: PMID 21111240]
- Golga2 has protein binding; input Stk25 [physical interaction: PMID 21111240]
Other statements:
- Golga2 (located in Golgi apparatus (part of fibroblast)) [direct assay: PMID 17765678]
- Golga2 (located in Golgi apparatus (part of secondary neuron (sensu Teleostei); part of retina)) [direct assay: PMID 20368623]
- Golga2 (located in Golgi apparatus) [direct assay: PMID 16336229]
- Golga2 (located in Golgi membrane) [direct assay: PMID 29437892]
- Golga2 (located in cis-Golgi network (part of CNS neuron (sensu Vertebrata); part of hippocampus)) [direct assay: PMID 21111240]
- Golga2 (located in cis-Golgi network (part of chondrocyte)) [direct assay: PMID 21606205]
- Golga2 (located in cis-Golgi network (part of olfactory receptor cell; part of olfactory epithelium)) [direct assay: PMID 23926254]
- Golga2 (located in cis-Golgi network (part of spermatocyte)) [direct assay: PMID 21640725]
- Golga2 (located in cis-Golgi network) [direct assay: PMID 21187406]
- Golga2 (located in cis-Golgi network) [direct assay: PMID 25208654]
- Golga2 (located in perinuclear region of cytoplasm) [direct assay: PMID 17046993]